Curated chemical-gene interactions, Comparative Toxicogenomics Database
Organism: Homo sapiens

Effects on cell and tissue processes:
- [aristolochic acid I affects cellular metabolic process] which results in increased abundance of the compound, in Kidney, Cell Line (PMID 33212167)

Compound: toborinone (MeSH C077543)
